MIBiG BGC0003127: Cyclamenol G

Organism: Streptomyces sp. OUCMDZ-4348 (NCBI taxon 1931)
Biosynthetic class: PKS, Type I
Locus: OR906134.1. Evidence linking the locus to the compound: Correlation of genomic and metabolomic data [doi:10.1021/acs.jnatprod.4c00032]
Annotation: completeness complete, quality high, entry retired (validation failed).

Compounds
Cyclamenol G: C22H27NO3, 353.1991 Da; class Macrocyclic; SMILES C[C@H](CN1)/C=C/C=C/C=C/C=C/C=C\[C@@H](O)C/C=C/C=C/C(O)=C/C1=O; bioactivity: cytotoxic, antibacterial; structure evidence: NMR [doi:10.1021/acs.jnatprod.4c00032]

References: doi:10.1021/acs.jnatprod.4c00032